Transporters pathway in Streptococcus pneumoniae R6
Subsystem of Dias2019 - GSM model of S. pneumoniae R6 (BioModels BIOMD0000001090), a genome-scale metabolic model of Streptococcus pneumoniae R6. It holds 75 reactions and 81 genes.

1. 1.0Spermidine(CYTOP)+1.0H+(EXTR)<=>1.0Spermidine(EXTR)+1.0H+(CYTOP) (T00357_C4_cytmem)
   H+ [extracellular] + Spermidine [cytoplasmic] <=> H+ [cytoplasmic] + Spermidine [extracellular]
   Genes: pmrA

2. 1.0L-Valine(EXTR)+1.0H+(EXTR)=>1.0L-Valine(CYTOP)+1.0H+(CYTOP) (T00698_C4_cytmem)
   L-Valine [extracellular] + H+ [extracellular] => L-Valine [cytoplasmic] + H+ [cytoplasmic]
   Genes: spr0551

3. 1.0Uracil(EXTR)+1.0H+(EXTR)=>1.0Uracil(CYTOP)+1.0H+(CYTOP) (T01122_C4_cytmem)
   Uracil [extracellular] + H+ [extracellular] => Uracil [cytoplasmic] + H+ [cytoplasmic]
   Genes: spr1165 or spr1663

4. 1.0Raffinose(EXTR)+1.0ATP(CYTOP)+1.0H2O(CYTOP)=>1.0Raffinose(CYTOP)+1.0Orthophosphate(CYTOP)+1.0ADP(CYTOP) (T01669_C4_cytmem)
   H2O [cytoplasmic] + Raffinose [extracellular] + ATP [cytoplasmic] => Orthophosphate [cytoplasmic] + ADP [cytoplasmic] + Raffinose [cytoplasmic]
   Genes: spr1526 or spr1710 or spr1920 or spr0081 or spr1533 or spr1618 or spr1532 or spr1619 or spr1711 or spr0082 or spr1919 or ABC-MSP

5. L-Asparagine(EXTR)=>L-Asparagine(CYTO) (T_L_Asparagine_transport_cytmem)
   L-Asparagine [extracellular] => L-Asparagine [cytoplasmic]

6. 1.0Sulfate(CYTOP)<=>1.0Sulfate(EXTR) (T01631_C4_cytmem)
   Sulfate [cytoplasmic] <=> Sulfate [extracellular]
   Genes: spr0034

7. Ethanol(EXTR)<=>Ethanol(CYTO) (T_Ethanol_transport_cytmem)
   Ethanol [extracellular] <=> Ethanol [cytoplasmic]

8. L-Aspartate(EXTR)=>L-Aspartate(CYTO) (T_L_Aspartate_transport_cytmem)
   L-Aspartate [extracellular] => L-Aspartate [cytoplasmic]

9. 1.0L-Cysteine(CYTOP)+1.0H+(EXTR)<=>1.0L-Cysteine(EXTR)+1.0H+(CYTOP) (T00417_C4_cytmem)
   H+ [extracellular] + L-Cysteine [cytoplasmic] <=> H+ [cytoplasmic] + L-Cysteine [extracellular]
   Genes: pmrA

10. 1.0Biotin(EXTR)=>1.0Biotin(CYTOP) (T01595_C4_cytmem)
   Biotin [extracellular] => Biotin [cytoplasmic]
   Genes: bioY

11. 1.0Xanthine(EXTR)+1.0H+(EXTR)=>1.0Xanthine(CYTOP)+1.0H+(CYTOP) (T01141_C4_cytmem)
   H+ [extracellular] + Xanthine [extracellular] => H+ [cytoplasmic] + Xanthine [cytoplasmic]
   Genes: spr1663

12. O2(EXTR)=>O2(CYTO) (T_Oxygen_transport_cytmem)
   Oxygen [extracellular] => Oxygen [cytoplasmic]

13. 1.0L-Leucine(EXTR)+1.0H+(EXTR)=>1.0L-Leucine(CYTOP)+1.0H+(CYTOP) (T00693_C4_cytmem)
   L-Leucine [extracellular] + H+ [extracellular] => H+ [cytoplasmic] + L-Leucine [cytoplasmic]
   Genes: spr0551

14. 1.0L-Arginine(EXTR)=>1.0L-Arginine(CYTOP) (T00555_1_C4_cytmem)
   L-Arginine [extracellular] => L-Arginine [cytoplasmic]
   Genes: spr1959

15. 1.0L-Isoleucine(EXTR)+1.0H+(EXTR)=>1.0L-Isoleucine(CYTOP)+1.0H+(CYTOP) (T00692_1_0_C4_cytmem)
   L-Isoleucine [extracellular] + H+ [extracellular] => H+ [cytoplasmic] + L-Isoleucine [cytoplasmic]
   Genes: spr0551

16. 1.0FMN(EXTR)+1.0H+(EXTR)=>1.0FMN(CYTOP)+1.0H+(CYTOP) (T01590_C4_cytmem)
   H+ [extracellular] + FMN [extracellular] => H+ [cytoplasmic] + FMN [cytoplasmic]
   Genes: spr0433 or spr1112

17. 1.0L-Threonine(EXTR)+1.0H+(CYTOP)=>1.0L-Threonine(CYTOP)+1.0H+(EXTR) (T01557_2_0_C4_cytmem)
   H+ [cytoplasmic] + L-Threonine [extracellular] => L-Threonine [cytoplasmic] + H+ [extracellular]
   Genes: spr1576

18. 1.0Sucrose(EXTR)+1.0Phosphoenolpyruvate(CYTOP)=>1.0Sucrose6-phosphate(CYTOP)+1.0Pyruvate(CYTOP) (T02385_C4_cytmem)
   Phosphoenolpyruvate [cytoplasmic] + Sucrose [extracellular] => Pyruvate [cytoplasmic] + Sucrose 6-phosphate [cytoplasmic]
   Genes: PTS-EII or scrA or treP

19. 1.0Hypoxanthine(EXTR)+1.0H+(EXTR)=>1.0Hypoxanthine(CYTOP)+1.0H+(CYTOP) (T01146_C4_cytmem)
   Hypoxanthine [extracellular] + H+ [extracellular] => H+ [cytoplasmic] + Hypoxanthine [cytoplasmic]
   Genes: spr0264

20. 1.0ATP(CYTOP)+1.0H2O(CYTOP)+1.0Adenosine(EXTR)=>1.0Orthophosphate(CYTOP)+1.0ADP(CYTOP)+1.0Adenosine(CYTOP) (T01848_C4_cytmem)
   H2O [cytoplasmic] + ATP [cytoplasmic] + Adenosine [extracellular] => Adenosine [cytoplasmic] + Orthophosphate [cytoplasmic] + ADP [cytoplasmic]
   Genes: spr0750 or ABC-MSP or spr0661 or spr0660

21. 1.0Stachyose(EXTR)+1.0ATP(CYTOP)+1.0H2O(CYTOP)=>1.0Stachyose(CYTOP)+1.0Orthophosphate(CYTOP)+1.0ADP(CYTOP) (T01670_C4_cytmem)
   H2O [cytoplasmic] + ATP [cytoplasmic] + Stachyose [extracellular] => Stachyose [cytoplasmic] + Orthophosphate [cytoplasmic] + ADP [cytoplasmic]
   Genes: spr0082 or spr1710 or spr1526 or spr0081 or spr1532 or spr1919 or ABC-MSP or spr1619 or spr1618 or spr1920 or spr1711 or spr1533

22. 1.0Phosphoenolpyruvate(CYTOP)+1.0alpha-D-Glucose(EXTR)=>1.0alpha-D-Glucose6-phosphate(CYTOP)+1.0Pyruvate(CYTOP) (T02406_0_3_11_0_C4_cytmem)
   alpha-D-Glucose [extracellular] + Phosphoenolpyruvate [cytoplasmic] => Pyruvate [cytoplasmic] + alpha-D-Glucose 6-phosphate [cytoplasmic]
   Genes: PTS-EIIC or manN or PTS-EII or PTS-EII or PTS-EII or PTS-EIID or PTS-EII or manM

23. 1.0ATP(CYTOP)+1.0H2O(CYTOP)+1.0Inosine(EXTR)=>1.0Orthophosphate(CYTOP)+1.0ADP(CYTOP)+1.0Inosine(CYTOP) (T01850_C4_cytmem)
   H2O [cytoplasmic] + ATP [cytoplasmic] + Inosine [extracellular] => Orthophosphate [cytoplasmic] + ADP [cytoplasmic] + Inosine [cytoplasmic]
   Genes: ABC-MSP or spr0661 or spr0750 or spr0660

24. 1.0Riboflavin(EXTR)+1.0H+(EXTR)=>1.0Riboflavin(CYTOP)+1.0H+(CYTOP) (T01591_C4_cytmem)
   Riboflavin [extracellular] + H+ [extracellular] => H+ [cytoplasmic] + Riboflavin [cytoplasmic]
   Genes: spr0433 or spr1112

25. 1.0ATP(CYTOP)+1.0H2O(CYTOP)+1.0Xanthosine(EXTR)=>1.0Orthophosphate(CYTOP)+1.0ADP(CYTOP)+1.0Xanthosine(CYTOP) (T01851_C4_cytmem)
   H2O [cytoplasmic] + Xanthosine [extracellular] + ATP [cytoplasmic] => Xanthosine [cytoplasmic] + Orthophosphate [cytoplasmic] + ADP [cytoplasmic]
   Genes: spr0750 or spr0660 or ABC-MSP or spr0661

26. 1.0Mannitol(EXTR)+1.0Phosphoenolpyruvate(CYTOP)=>1.0D-Mannitol1-phosphate(CYTOP)+1.0Pyruvate(CYTOP) (T02394_C4_cytmem)
   Mannitol [extracellular] + Phosphoenolpyruvate [cytoplasmic] => Pyruvate [cytoplasmic] + D-Mannitol 1-phosphate [cytoplasmic]
   Genes: mtlA

27. 1.0L-Alanine(EXTR)=>1.0L-Alanine(CYTOP) (T01004_1_C4_cytmem)
   L-Alanine [extracellular] => L-Alanine [cytoplasmic]
   Genes: dltB

28. 1.0Choline(EXTR)+1.0ATP(CYTOP)+1.0H2O(CYTOP)=>1.0Choline(CYTOP)+1.0Orthophosphate(CYTOP)+1.0ADP(CYTOP) (T01769_C4_cytmem)
   H2O [cytoplasmic] + Choline [extracellular] + ATP [cytoplasmic] => Choline [cytoplasmic] + Orthophosphate [cytoplasmic] + ADP [cytoplasmic]
   Genes: spr0150 or spr1677 or spr0624 or ABC-N_P or spr2004

29. 1.0ATP(CYTOP)+1.0H2O(CYTOP)+1.0L-Tryptophan(EXTR)=>1.0Orthophosphate(CYTOP)+1.0ADP(CYTOP)+1.0L-Tryptophan(CYTOP) (T02047_C4_cytmem)
   H2O [cytoplasmic] + L-Tryptophan [extracellular] + ATP [cytoplasmic] => L-Tryptophan [cytoplasmic] + Orthophosphate [cytoplasmic] + ADP [cytoplasmic]
   Genes: spr0975 or ABC-MSP

30. 1.0Glycerol(EXTR)<=>1.0Glycerol(CYTOP) (T00054_C4_cytmem)
   Glycerol [extracellular] <=> Glycerol [cytoplasmic]
   Genes: spr1344 or spr1597

31. 1.0Fe2+(CYTOP)<=>1.0Fe2+(EXTR) (T01602_C4_cytmem)
   Fe2+ [cytoplasmic] <=> Fe2+ [extracellular]
   Genes: spr0814

32. 1.0Pyridoxal(CYTOP)+1.0H+(EXTR)<=>1.0Pyridoxal(EXTR)+1.0H+(CYTOP) (T00346_C4_cytmem)
   Pyridoxal [cytoplasmic] + H+ [extracellular] <=> H+ [cytoplasmic] + Pyridoxal [extracellular]
   Genes: pmrA

33. 1.0L-Arginine(EXTR)+1.0ATP(CYTOP)+1.0H2O(CYTOP)=>1.0L-Arginine(CYTOP)+1.0Orthophosphate(CYTOP)+1.0ADP(CYTOP) (T02026_1_0_0_0_0_C4_cytmem)
   H2O [cytoplasmic] + ATP [cytoplasmic] + L-Arginine [extracellular] => L-Arginine [cytoplasmic] + Orthophosphate [cytoplasmic] + ADP [cytoplasmic]
   Genes: spr0623 or spr0150 or spr1355 or glnP or spr0727 or spr0624 or spr0532 or spr0409 or spr1315 or spr0533

34. 1.0L-Serine(CYTOP)+1.0H+(EXTR)<=>1.0L-Serine(EXTR)+1.0H+(CYTOP) (T01556_C4_cytmem)
   H+ [extracellular] + L-Serine [cytoplasmic] <=> H+ [cytoplasmic] + L-Serine [extracellular]
   Genes: spr1576

35. 1.0Guanosine(EXTR)+1.0H+(EXTR)=>1.0Guanosine(CYTOP)+1.0H+(CYTOP) (T01147_C4_cytmem)
   Guanosine [extracellular] + H+ [extracellular] => H+ [cytoplasmic] + Guanosine [cytoplasmic]
   Genes: spr0264

36. 1.0L-Cystathionine(EXTR)+1.0ATP(CYTOP)+1.0H2O(CYTOP)=>1.0L-Cystathionine(CYTOP)+1.0Orthophosphate(CYTOP)+1.0ADP(CYTOP) (T02032_C4_cytmem)
   H2O [cytoplasmic] + L-Cystathionine [extracellular] + ATP [cytoplasmic] => L-Cystathionine [cytoplasmic] + Orthophosphate [cytoplasmic] + ADP [cytoplasmic]
   Genes: spr0623 or spr1315 or spr0624 or spr0532 or spr0727 or spr0409 or spr1355 or spr0533

37. 1.0ATP(CYTOP)+1.0H2O(CYTOP)+1.0L-Glutamate(EXTR)=>1.0Orthophosphate(CYTOP)+1.0ADP(CYTOP)+1.0L-Glutamate(CYTOP) (T02037_C4_cytmem)
   H2O [cytoplasmic] + ATP [cytoplasmic] + L-Glutamate [extracellular] => Orthophosphate [cytoplasmic] + ADP [cytoplasmic] + L-Glutamate [cytoplasmic]
   Genes: spr0533

38. 1.0ATP(CYTOP)+1.0H2O(CYTOP)+1.0Biotin(EXTR)=>1.0Orthophosphate(CYTOP)+1.0ADP(CYTOP)+1.0Biotin(CYTOP) (T02015_C4_cytmem)
   H2O [cytoplasmic] + ATP [cytoplasmic] + Biotin [extracellular] => Orthophosphate [cytoplasmic] + ADP [cytoplasmic] + Biotin [cytoplasmic]
   Genes: bioY or spr2024 or spr1887 or spr0431

39. 1.0L-Methionine(EXTR)+1.0ATP(CYTOP)+1.0H2O(CYTOP)=>1.0L-Methionine(CYTOP)+1.0Orthophosphate(CYTOP)+1.0ADP(CYTOP) (T02011_C4_cytmem)
   H2O [cytoplasmic] + ATP [cytoplasmic] + L-Methionine [extracellular] => Orthophosphate [cytoplasmic] + ADP [cytoplasmic] + L-Methionine [cytoplasmic]
   Genes: spr0150 or spr0431 or spr1897 or spr2024 or spr2004 or spr1244 or spr0429

40. 1.0Formate(EXTR)<=>1.0Formate(CYTOP) (T00015_C4_cytmem)
   Formate [extracellular] <=> Formate [cytoplasmic]
   Genes: spr1097

41. 1.0ATP(CYTOP)+1.0H2O(CYTOP)+1.0Putrescine(EXTR)=>1.0Orthophosphate(CYTOP)+1.0ADP(CYTOP)+1.0Putrescine(CYTOP) (T01732_C7_cellw)
   H2O [cytoplasmic] + ATP [cytoplasmic] + Putrescine [extracellular] => Orthophosphate [cytoplasmic] + Putrescine [cytoplasmic] + ADP [cytoplasmic]
   Genes: spr1243

42. 1.0Phosphoenolpyruvate(CYTOP)+1.0Lactose(EXTR)=>1.0Lactose6-phosphate(CYTOP)+1.0Pyruvate(CYTOP) (T02400_C4_cytmem)
   Phosphoenolpyruvate [cytoplasmic] + Lactose [extracellular] => Pyruvate [cytoplasmic] + Lactose 6-phosphate [cytoplasmic]
   Genes: lacE or PTS-EII or celD or PTS-EIIC or ptcC or PTS-EII

43. 1.0L-Histidine(EXTR)+1.0ATP(CYTOP)+1.0H2O(CYTOP)=>1.0L-Histidine(CYTOP)+1.0Orthophosphate(CYTOP)+1.0ADP(CYTOP) (T01786_1_0_0_0_0_C4_cytmem)
   H2O [cytoplasmic] + L-Histidine [extracellular] + ATP [cytoplasmic] => L-Histidine [cytoplasmic] + Orthophosphate [cytoplasmic] + ADP [cytoplasmic]
   Genes: glnP

44. 1.0Phosphoenolpyruvate(CYTOP)+1.0D-Mannose(EXTR)=>1.0D-Mannose6-phosphate(CYTOP)+1.0Pyruvate(CYTOP) (T02397_C4_cytmem)
   D-Mannose [extracellular] + Phosphoenolpyruvate [cytoplasmic] => D-Mannose 6-phosphate [cytoplasmic] + Pyruvate [cytoplasmic]
   Genes: manN or fruA or PTS-EII or PTS-EII or manM or PTS-EII or PTS-EII or PTS-EIID or PTS-EIIC

45. Hydrogenperoxide(CYTO)<=>Hydrogenperoxide(EXTR) (T_H2O2_transport_cytmem)
   Hydrogen peroxide [cytoplasmic] <=> Hydrogen peroxide [extracellular]

46. Glycolaldehyde(CYTO)=>Glycolaldehyde(EXTR) (T_Glycolaldehyde_transport_cytmem)
   Glycolaldehyde [cytoplasmic] => Glycolaldehyde [extracellular]

47. 1.0Succinate(EXTR)<=>1.0Succinate(CYTOP) (T02481_6_C4_cytmem)
   Succinate [extracellular] <=> Succinate [cytoplasmic]
   Genes: spr1959

48. 1.0Thiamine(EXTR)<=>1.0Thiamine(CYTOP) (T01593_C4_cytmem)
   Thiamine [extracellular] <=> Thiamine [cytoplasmic]
   Genes: spr1112

49. CO2(EXTR)<=>CO2(CYTO) (T_Carbon_dioxide_transport_cytmem)
   CO2 [extracellular] <=> CO2 [cytoplasmic]

50. Folate(EXTR)=>Folate(CYTO) (T_Folate_transport_cytmem)
   Folate [extracellular] => Folate [cytoplasmic]

51. 1.0Fumarate(EXTR)<=>1.0Fumarate(CYTOP) (T02481_27_C4_cytmem)
   Fumarate [extracellular] <=> Fumarate [cytoplasmic]
   Genes: spr1959

52. Guanine(EXTR)=>Guanine(CYTO) (T_Guanine_transport_cytmem)
   Guanine [extracellular] => Guanine [cytoplasmic]

53. Adenine(EXTR)=>Adenine(CYTO) (T_Adenine_transport_cytmem)
   Adenine [extracellular] => Adenine [cytoplasmic]

54. 1.0L-Proline(EXTR)=>1.0L-Proline(CYTOP) (T00021_7_C4_cytmem)
   L-Proline [extracellular] => L-Proline [cytoplasmic]
   Genes: spr1597

55. NH3(EXTR)<=>NH3(CYTO) (T_NH3_cytmem)
   NH3 [extracellular] <=> NH3 [cytoplasmic]

56. 1.0H2O(CYTOP)<=>1.0H2O(EXTR) (T00068_C4_cytmem)
   H2O [cytoplasmic] <=> H2O [extracellular]
   Genes: spr1604 or spr0770 or glpF or spr1242 or spr1344 or spr0877 or spr0586 or spr0128 or spr0255 or spr0983 or spr1735 or spr0296 or spr1501

57. 1.0L-Lysine(EXTR)+1.0ATP(CYTOP)+1.0H2O(CYTOP)=>1.0L-Lysine(CYTOP)+1.0Orthophosphate(CYTOP)+1.0ADP(CYTOP) (T02027_2_0_0_0_0_C4_cytmem)
   H2O [cytoplasmic] + L-Lysine [extracellular] + ATP [cytoplasmic] => L-Lysine [cytoplasmic] + Orthophosphate [cytoplasmic] + ADP [cytoplasmic]
   Genes: spr0623 or spr0532 or glnP or spr0727 or spr1355 or spr0533 or spr0409

58. 1.0ATP(CYTOP)+1.0H2O(CYTOP)+1.0D-Galactose(EXTR)=>1.0Orthophosphate(CYTOP)+1.0ADP(CYTOP)+1.0D-Galactose(CYTOP) (T01642_gal_C4_cytmem)
   ATP [cytoplasmic] + D-Galactose [extracellular] => alpha-D-Galactose 1-phosphate [cytoplasmic] + ADP [cytoplasmic]

59. 1.0N-Acetyl-D-glucosamine(EXTR)+1.0Phosphoenolpyruvate(CYTOP)=>1.0N-Acetyl-D-glucosamine6-phosphate(CYTOP)+1.0Pyruvate(CYTOP) (T02384_C4_cytmem)
   Phosphoenolpyruvate [cytoplasmic] + N-Acetyl-D-glucosamine [extracellular] => Pyruvate [cytoplasmic] + N-Acetyl-D-glucosamine 6-phosphate [cytoplasmic]
   Genes: ptsG or PTS-EII or PTS-EII or PTS-EII or manM or PTS-EII or PTS-EIID or scrA or treP or PTS-EII or manN or PTS-EII or PTS-EIIC

60. 1.0ATP(CYTOP)+1.0H2O(CYTOP)+1.0Guanosine(EXTR)=>1.0Orthophosphate(CYTOP)+1.0ADP(CYTOP)+1.0Guanosine(CYTOP) (T01849_C4_cytmem)
   H2O [cytoplasmic] + ATP [cytoplasmic] + Guanosine [extracellular] => Orthophosphate [cytoplasmic] + ADP [cytoplasmic] + Guanosine [cytoplasmic]
   Genes: ABC-MSP or spr0661 or spr0750 or spr0660

61. 1.0Nicotinamide(EXTR)+1.0H+(EXTR)<=>1.0Nicotinamide(CYTOP)+1.0H+(CYTOP) (T00257_C4_cytmem)
   H+ [extracellular] + Nicotinamide [extracellular] <=> H+ [cytoplasmic] + Nicotinamide [cytoplasmic]
   Genes: pmrA or spr0090

62. 1.0L-Glutamine(EXTR)+1.0ATP(CYTOP)+1.0H2O(CYTOP)=>1.0L-Glutamine(CYTOP)+1.0Orthophosphate(CYTOP)+1.0ADP(CYTOP) (T02026_glutamine_C4_cytmem)
   H2O [cytoplasmic] + ATP [cytoplasmic] + L-Glutamine [extracellular] => L-Glutamine [cytoplasmic] + Orthophosphate [cytoplasmic] + ADP [cytoplasmic]

63. 1.0Spermine(CYTOP)+1.0H+(EXTR)<=>1.0Spermine(EXTR)+1.0H+(CYTOP) (T00357_spermine_C4_cytmem)
   H+ [extracellular] + Spermine [cytoplasmic] => H+ [cytoplasmic] + Spermine [extracellular]
   Genes: pmrA Closed in the default model.

64. 1.0D-Galactose(EXTR)+1.0Phosphoenolpyruvate(CYTOP)=>1.0D-Galactose6-phosphate(CYTOP)+1.0Pyruvate(CYTOP) (T02412_gal_C4_cytmem)
   Phosphoenolpyruvate [cytoplasmic] + D-Galactose [extracellular] => Pyruvate [cytoplasmic] + D-Galactose 6-phosphate [cytoplasmic]
   Genes: PTS-EIID or PTS-EII or PTS-EIIC or PTS-EII or PTS-EII or manM or PTS-EII or manN

65. H+(EXTR)<=>H+(CYTO) (T_H__transport_cytmem)
   H+ [extracellular] <=> H+ [cytoplasmic]

66. Acetate(EXTR)<=>Acetate(CYTO) (T_Acetate_transport_cytmem)
   Acetate [extracellular] <=> Acetate [cytoplasmic]

67. Lactate(EXTR)<=>Lactate(CYTO) (T_Lactate_transport_cytmem)
   (S)-Lactate [extracellular] <=> (S)-Lactate [cytoplasmic]

68. Pantothenate(EXTR)=>Pantothenate(CYTO) (T_Pantothenate_transport_cytmem)
   Pantothenate [extracellular] => Pantothenate [cytoplasmic]

69. Nicotinate(EXTR)=>Nicotinate(CYTO) (T_Nicotinate_transport_cytmem)
   Nicotinate [extracellular] => Nicotinate [cytoplasmic]

70. Pyruvate(EXTR)=>Pyruvate(CYTOP) (T_Pyruvate_transport_cytmem)
   Pyruvate [extracellular] => Pyruvate [cytoplasmic]

71. L-Tyrosine(EXTR)=>L-Tyrosine(CYTO) (T_L_Tyrosine_transport_cytmem)
   L-Tyrosine [extracellular] => L-Tyrosine [cytoplasmic]

72. 1.0L-Phenylalanine(EXTR)=>1.0L-Phenylalanine(CYTOP) (T01004_1_phenylalanine_C4_cytmem)
   L-Phenylalanine [extracellular] => L-Phenylalanine [cytoplasmic]
   Genes: dltB

73. 1.0Sodiumcation(EXTR)+1.0Glycine(EXTR)=>1.0Sodiumcation(CYTOP)+1.0Glycine(CYTOP) (T00637_C4_cytmem)
   Glycine [extracellular] + Sodium cation [extracellular] => Sodium cation [cytoplasmic] + Glycine [cytoplasmic]
   Genes: spr0369

74. 1.0Sodiumcation(CYTOP)+1.0H+(EXTR)<=>1.0Sodiumcation(EXTR)+1.0H+(CYTOP) (T00497_C4_cytmem)
   Sodium cation [cytoplasmic] + H+ [extracellular] <=> H+ [cytoplasmic] + Sodium cation [extracellular]
   Genes: spr0573

75. 3.0Sodiumcation(EXTR)+1.0Orthophosphate(EXTR)<=>3.0Sodiumcation(CYTOP)+1.0Orthophosphate(CYTOP) (T01283_C4_cytmem)
   Orthophosphate [extracellular] + 3 Sodium cation [extracellular] <=> 3 Sodium cation [cytoplasmic] + Orthophosphate [cytoplasmic]
   Genes: spr0439

Genes: pmrA, spr0551, spr1165, spr1663, spr1526, spr1710, spr1920, spr0081, spr1533, spr1618, spr1532, spr1619, spr1711, spr0082, spr1919, ABC-MSP, spr0369, spr0034, bioY, spr1959, spr0573, spr0433, spr1112, spr1576, PTS-EII, scrA, treP, spr0264, spr0750, spr0661, spr0660, PTS-EIIC, manN, PTS-EIID, manM, mtlA, dltB, spr0150, spr1677, spr0624, ABC-N_P, spr2004, spr0975, spr1344, spr1597, spr0814, spr0623, spr1355, glnP, spr0727, spr0532, spr0409, spr1315, spr0533, spr2024, spr1887, spr0431, spr1897, spr1244, spr0429, spr1097, spr1243, lacE, celD, ptcC, fruA, spr1604, spr0770, glpF, spr1242, spr0877, spr0586, spr0128, spr0255, spr0983, spr1735, spr0296, spr1501, ptsG, spr0439, spr0090